Fgf9 (MGI:MGI:104723)
Organism: Mus musculus
Type: Gene Ontology causal activity model

Annotated activities:
- Fgf9 acts causally upstream of or within positive regulation of vascular endothelial growth factor receptor signaling pathway [mutant phenotype: PMID 17544391]
- Fgf9 acts causally upstream of or within positive regulation of cell population proliferation [direct assay, mutant phenotype: PMID 15229180, PMID 16185683, PMID 16778080]
- Fgf9 acts causally upstream of or within angiogenesis [direct assay: PMID 16778080]
- Fgf9 acts causally upstream of or within positive regulation of mesenchymal cell proliferation (occurs in lung) [mutant phenotype: PMID 18533146]
- Fgf9 acts causally upstream of or within cell-cell signaling (occurs in inner ear vestibular component) [mutant phenotype: PMID 15328018]
- Fgf9 acts causally upstream of or within positive regulation of smoothened signaling pathway [direct assay, mutant phenotype: PMID 16540513, PMID 16778080]
- Fgf9 acts causally upstream of or within embryonic limb morphogenesis [mutant phenotype: PMID 17576930]
- Fgf9 acts causally upstream of or within positive regulation of mesenchymal cell proliferation (occurs in left lung rudiment mesenchyme) [direct assay: PMID 16540513]
- Fgf9 acts causally upstream of or within fibroblast growth factor receptor signaling pathway (occurs in heart ventricle; occurs in cardiac muscle cell) [genetic interaction: PMID 15621532]
- Fgf9 acts causally upstream of or within lung development (results in development of right lung rudiment) [direct assay: PMID 16540513]
- Fgf9 acts causally upstream of or within embryonic skeletal system development (results in development of humerus) [mutant phenotype: PMID 17544391]
- Fgf9 acts causally upstream of or within chondrocyte differentiation (occurs in femur cartilage condensation; results in acquisition of features of hypertrophic chondrocyte) [genetic interaction: PMID 17544391]
- Fgf9 acts causally upstream of or within lung development [mutant phenotype: PMID 11493531]
- Fgf9 acts causally upstream of or within positive regulation of canonical Wnt signaling pathway [mutant phenotype: PMID 18533146]
- Fgf9 acts causally upstream of or within positive regulation of gene expression (input Lhx6) [direct assay: PMID 9847236]
- Fgf9 acts causally upstream of or within inner ear morphogenesis [mutant phenotype: PMID 15328018]
- Fgf9 acts causally upstream of or within fibroblast growth factor receptor signaling pathway [sequence orthology: GO_REF:0000008]
- Fgf9 acts causally upstream of or within positive regulation of cardiac muscle cell proliferation [genetic interaction: PMID 15621532]
- Fgf9 acts causally upstream of or within embryonic digestive tract development (results in development of hindgut) [mutant phenotype: PMID 16308329]
- Fgf9 acts causally upstream of or within regulation of timing of cell differentiation [mutant phenotype: PMID 17544391]
- Fgf9 acts causally upstream of or within positive regulation of epithelial cell proliferation (occurs in right lung rudiment epithelium) [direct assay: PMID 16540513]
- Fgf9 acts causally upstream of or within positive regulation of mesenchymal cell proliferation (occurs in right lung rudiment) [direct assay: PMID 16540513]
- Fgf9 acts causally upstream of or within fibroblast growth factor receptor signaling pathway (occurs in Sertoli cell; occurs in gonad) [mutant phenotype: PMID 15229180]
- Fgf9 acts causally upstream of or within positive regulation of mesenchymal cell proliferation (occurs in hindgut mesenchyme) [mutant phenotype: PMID 16308329]
- Fgf9 acts causally upstream of or within positive regulation of gene expression (input Ldb2) [direct assay: PMID 9847236]
- Fgf9 acts causally upstream of or within positive regulation of MAPK cascade [sequence orthology: GO_REF:0000008]
- Fgf9 acts causally upstream of or within positive regulation of activin receptor signaling pathway [direct assay: PMID 23034635]
- Fgf9 acts causally upstream of or within male gonad development (results in development of primordial germ cell of gonad) [mutant phenotype: PMID 16540514]
- Fgf9 acts causally upstream of or within lung-associated mesenchyme development (results in development of lung) [mutant phenotype: PMID 18533146]
- Fgf9 acts causally upstream of or within lung development (results in development of left lung rudiment mesenchyme) [direct assay: PMID 16540513]
- Fgf9 acts causally upstream of or within embryonic skeletal system development (results in development of femur) [mutant phenotype: PMID 17544391]
- Fgf9 acts causally upstream of or within positive regulation of epithelial cell proliferation (occurs in left lung rudiment epithelium) [direct assay: PMID 16540513]
- Fgf9 acts causally upstream of or within fibroblast growth factor receptor signaling pathway (occurs in hindgut) [mutant phenotype: PMID 16308329]
- Fgf9 acts causally upstream of or within osteoblast differentiation (occurs in femur; results in acquisition of features of osteoblast) [mutant phenotype: PMID 17544391]
- Fgf9 acts causally upstream of or within male sex determination [genetic interaction: PMID 16700629]
- Fgf9 acts causally upstream of or within male gonad development (results in development of gonad) [mutant phenotype: PMID 15229180]
- Fgf9 acts causally upstream of or within protein import into nucleus (occurs in gonad; occurs in Sertoli cell) [mutant phenotype: PMID 15229180]
- Fgf9 acts causally upstream of or within positive regulation of epithelial cell proliferation (occurs in hindgut epithelium) [mutant phenotype: PMID 16308329]
- Fgf9 acts causally upstream of or within negative regulation of transcription by RNA polymerase II (occurs in mesenchymal stem cell; occurs in hindgut; input Fgf10) [mutant phenotype: PMID 16308329]
- Fgf9 acts causally upstream of or within positive regulation of mesenchymal cell proliferation [direct assay: PMID 18231602]
- Fgf9 acts causally upstream of or within negative regulation of Wnt signaling pathway [genetic interaction: PMID 16700629]
Other statements:
- Fgf9 (located in extracellular region) [sequence orthology: GO_REF:0000008]
- fibroblast growth factor receptor signaling pathway (occurs in heart ventricle) [genetic interaction: PMID 15621532]